Role of RNase L and TLR3 activation during inflammation in insulin response of obese people's myotubes
Defects in TLR3 expression and RNase L activation lead to decreased MnSOD expression and insulin resistance in muscle cells of obese people. O Fabre, et al. Cell Death Dis. 2014 Mar;5(3):e1136. PMC3973244, F7

Role of RNase L and TLR3 activation during inflammation in insulin response of obese people's myotubes. During obesity, chronic lipid overload triggers the development of global inflammation and oxidative stress, which are particularly deleterious for metabolic tissues such as skeletal muscle. RNase L, which is activated by the 2-5A synthesized by the OAS, cleaves mRNA, which in turn could activate TLR3 pathway. This activation allows the expression of MnSOD and of numerous ISG among which the OAS genes. The secondary activation of the OAS induced by cleaved mRNA leads to increased 2-5A production that all the more activates RNase L. It then creates an amplification loop that induces high levels of OAS and MnSOD expression in myotubes from insulin-sensitive obese people. By controlling H2O2 levels, high expression of MnSOD allows for maintaining Akt phosphorylation and glucose uptake, even when excessive ROS are produced. At the contrary, myotubes from obese insulin-resistant people express very low level of TLR3 that prevents this amplification loop to setting up. The consecutive underexpression of OAS and MnSOD is thus responsible for oxidative stress development and inhibition of insulin response. IR, insulin receptor; MyD88, myeloid differentiation primary response gene 88

Possible Homo sapiens genes, matched automatically to the figure's text: TLR4, MYD88, RNASEL, IRS1, IRF3, TLR3, SOCS3
